Pathway figure: Simplified network controlling the fate decisions between osteogenic and adipogenic lineages in huAFMSCs
Paper: Wnt Signaling Behaves as a “Master Regulator” in the Osteogenic and Adipogenic Commitment of Human Amniotic Fluid Mesenchymal Stem Cells. Iolanda D’Alimonte, et al. Stem Cell Rev. 2013;9(5):642-654. PMC3785124, F7
Automatic matches of the figure's words to Homo sapiens gene names (unchecked): APC, RUNX2, FABP4

Caption: Simplified network controlling the fate decisions between osteogenic and adipogenic lineages in huAFMSCs. Stem cells, in appropriate cell culture conditions, initiate osteogenic or adipogenic differentiation. Osteogenic commitment is linked to the stimulation of the canonical Wnt pathway that sequentially involves: activation of the LRP5/6 co-receptor via the frizzled receptors, signal transmission through Dishevelled (Dvl), phosphorylation of GSK-3β leading to the inactivation of a cytoplasmic complex composed of CK1, Axin, APC and GSK-3β, detachment of β-catenin phosphorylation from the complex. These events result in β-catenin stabilization and in the transcriptional activation of target genes mediated by β-catenin, i.e. the early osteogenic markers RUNX-2 and ALP. DKK1 is a secreted Wnt antagonist that may be used as a drug to inhibit Wnt signal. Adipogenic commitment involves early inhibition of Wnt signal leading to recruitment of β-catenin to the protein complex, which facilitates the GSK-3β-dependent phosphorylation and proteosomal degradation of β-catenin. These events favors the transcription of PPARγ and FABP4, considered as the main initiators of adipogenesis. APC, adenomatous polyposis coli; βcat, β-catenin; CK1, casein kinase 1; DKK1, dickkopf 1; Dvl, Dishevelled; GSK3β, glycogen synthase kinase 3β; LRP5/6, low density lipoprotein receptor-related protein 5/6
